EC 2.4.1.46, monogalactosyldiacylglycerol synthase (SABIO-RK enzyme)
Other names: UDP-galactose:1,2-diacyl-sn-glycerol 3-beta-D-galactosyltransferase; uridine diphosphogalactose-1,2-diacylglycerol galactosyltransferase; UDP-galactose:diacylglycerol galactosyltransferase; MGDG synthase; UDP galactose-1,2-diacylglycerol galactosyltransferase; UDP-galactose-diacylglyceride galactosyltransferase; UDP-galactose:1,2-diacylglycerol 3-beta-D-galactosyltransferase; 1beta-MGDG; 1,2-diacylglycerol 3-beta-galactosyltransferase
Class: Transferases > Glycosyltransferases > Hexosyltransferases

Reactions measured:
- 1,2-Diacyl-sn-glycerol + UDPgalactose <-> UDP + 1,2-Diacyl-3-beta-D-galactosyl-sn-glycerol
- UDP-D-galactose + 1,2-Diacyl-sn-glycerol <-> UDP + 1,2-Diacyl-3-beta-D-galactosyl-sn-glycerol